ribose degradation

Organism: Mus musculus
Source: MouseCyc (gene list; steps from MetaCyc)

Identifier: RIBOKIN-PWY
Synonyms: ribose catabolism
Pathway class: Sugar Degradation
Linked pathways: D-ribofuranose 5-phosphate -> pentose phosphate pathway (non-oxidative branch) I -> PRPP biosynthesis
Expected taxonomic range: Bacteria; Archaea
Key reactions: D-ribose pyranase

Reactions in order:
1. β-D-ribopyranose => β-D-ribofuranose (EC 5.4.99.62; RXN0-5304)
2. D-ribofuranose + ATP => D-ribofuranose 5-phosphate + ADP + H+ (EC 2.7.1.15; RIBOKIN-RXN)

Genes (1): Rbks
